plantamajoside
Mus musculus, Comparative Toxicogenomics Database, MeSH C421173

Interactions in context:
- plantamajoside inhibits the reaction [Isoproterenol results in increased phosphorylation of AKT1 protein] (PMID 31009642)
- plantamajoside inhibits the reaction [Isoproterenol results in increased expression of COL1A1 mRNA] (PMID 31009642)
- plantamajoside inhibits the reaction [Isoproterenol results in increased expression of COL1A1 protein] (PMID 31009642)
- plantamajoside inhibits the reaction [Isoproterenol results in increased expression of COL3A1 mRNA] (PMID 31009642)
- plantamajoside inhibits the reaction [Isoproterenol results in increased expression of COL3A1 protein] (PMID 31009642)
- plantamajoside inhibits the reaction [Isoproterenol results in increased phosphorylation of GSK3B protein] (PMID 31009642)
- plantamajoside inhibits the reaction [Isoproterenol results in increased phosphorylation of HDAC2 protein] (PMID 31009642)
- plantamajoside inhibits the reaction [Isoproterenol results in increased expression of MYH6 protein] (PMID 31009642)
- plantamajoside inhibits the reaction [Isoproterenol results in increased expression of MYH7 mRNA] (PMID 31009642)
- plantamajoside inhibits the reaction [Isoproterenol results in increased expression of NPPA mRNA] (PMID 31009642)
- plantamajoside inhibits the reaction [Isoproterenol results in increased expression of NPPA protein] (PMID 31009642)
- plantamajoside inhibits the reaction [Isoproterenol results in increased expression of NPPB mRNA] (PMID 31009642)
- plantamajoside inhibits the reaction [Isoproterenol results in increased expression of NPPB protein] (PMID 31009642)
